Protein: VTN (vitronectin)
Organism: Homo sapiens
Source: PhosphoSitePlus regulatory sites
Protein type: Cell adhesion; Motility/polarity/chemotaxis; Secreted; Secreted, signal peptide
UniProt: P04004

Modified sites with a known effect (1):
- S397 phosphorylation: NQNSRRPsRATWLSL | function: molecular association, regulation; protein conformation; phosphorylation | protein binding: SERPINE1 (disrupted) | note: decreases accessibility of CKII to phosphorylate VTN | PMID 11795878
